One subsystem of Konduru2020 - Genome-scale metabolic reconstruction and in silico analysis of rice leaf blight pathogen, Xanthomonas oryzae (BioModels MODEL1912100001), a genome-scale metabolic model of Xanthomonas oryzae: 12 reactions and 13 genes.

1. Aspartate kinase, EC 2.7.2.4
   L-Aspartate + ATP <-> 4-Phospho-L-aspartate + ADP  (cytosol or cell or cytosol)
   Genes: XOO1433 or XOO2242

2. Aspartate-semialdehyde dehydrogenase, EC 1.2.1.11
   L-Aspartate 4-semialdehyde + NADP+ + Phosphate <-> 4-Phospho-L-aspartate + H+ + NADPH  (cytosol or cell or cytosol)
   Genes: XOO3259

3. HSDx, EC 1.1.1.3
   L-Homoserine + NAD+ <-> L-Aspartate 4-semialdehyde + H+ + NADH  (cytosol or cell or cytosol)
   Genes: XOO1820 or XOO2242

4. Dihydrodipicolinate synthase, EC 4.3.3.7
   L-Aspartate 4-semialdehyde + Pyruvate -> 2,3-Dihydrodipicolinate + 2 H2O + H+  (cytosol or cell or cytosol)
   Genes: XOO2923 or XOO3137

5. Dihydrodipicolinate reductase (NADPH), EC 1.3.1.26
   2,3-Dihydrodipicolinate + H+ + NADPH -> NADP+ + 2,3,4,5-Tetrahydrodipicolinate  (cytosol or cell or cytosol)

6. Tetrahydrodipicolinate succinylase, EC 2.3.1.117
   H2O + Succinyl-CoA + 2,3,4,5-Tetrahydrodipicolinate -> CoA + N-Succinyl-2-L-amino-6-oxoheptanedioate  (cytosol or cell or cytosol)
   Genes: XOO1985

7. Succinyldiaminopimelate transaminase, EC 2.6.1.17
   2-Oxoglutarate + N-Succinyl-LL-2,6-diaminoheptanedioate <-> L-Glutamate + N-Succinyl-2-L-amino-6-oxoheptanedioate  (cytosol or cell or cytosol)
   Genes: XOO1219

8. Succinyl-diaminopimelate desuccinylase, EC 3.5.1.18
   H2O + N-Succinyl-LL-2,6-diaminoheptanedioate <-> LL-2,6-Diaminoheptanedioate + Succinate  (cytosol or cell or cytosol)
   Genes: XOO1989

9. Diaminopimelate epimerase, EC 5.1.1.7
   LL-2,6-Diaminoheptanedioate <-> meso-2,6-Diaminoheptanedioate  (cytosol or cell or cytosol)
   Genes: XOO3997

10. Diaminopimelate decarboxylase, EC 4.1.1.20
   meso-2,6-Diaminoheptanedioate + H+ -> CO2 + L-Lysine  (cytosol or cell or cytosol)
   Genes: XOO1354 or XOO1433

11. UDP-N-acetylmuramoyl-L-alanyl-D-glutamyl-meso-2,6-diaminopimelate synthetase, EC 6.3.2.13
   meso-2,6-Diaminoheptanedioate + ATP + UDP-N-acetylmuramoyl-L-alanyl-D-glutamate -> ADP + H+ + Phosphate + UDP-N-acetylmuramoyl-L-alanyl-D-gamma-glutamyl-meso-2,6-diaminopimelate  (cytosol or cell or cytosol)
   Genes: XOO3830

12. UDP N acetylmuramoyl L alanyl D glutamyl L lysyl D alanyl D alanine synthetase alpha glutamate, EC 6.3.2.10
   D-Alanyl-D-alanine + ATP + UDP-N-acetylmuramoyl-L-alanyl-D-gamma-glutamyl-meso-2,6-diaminopimelate -> ADP + H+ + Phosphate + UDP-N-acetylmuramoyl-L-alanyl-D-glutamyl-meso-2,6-diaminopimeloyl-D-alanyl-D-alanine  (cytosol or cell or cytosol)
   Genes: XOO3829

Subsystem: Lysine biosynthesis